phospholipases (MetaCyc pathway; reactions matched in BKMS-react)

- sphingomyelin phosphodiesterase (EC 3.1.4.12) [Homo sapiens SMPD1, ENPP7, SMPD3, SMPD4, SMPD2; Mus musculus Smpd1, Enpp7, Smpd3, Smpd4, Smpd5, Smpd2]; phospholipase C (EC 3.1.4.3) [Homo sapiens SMPD1, PHOSPHO1, SGMS1, SGMS2; Mus musculus Smpd1, Phospho1, Sgms1, Sgms2; Arabidopsis thaliana NPC4, NPC5]: a phosphatidylcholine + H2O = 1,2-diacyl-sn-glycerol + phosphocholine
   note: natural substrates
   ids: KEGG R01312; MetaCyc PHOSPHOLIPASE-C-RXN; SABIO-RK 1526; BRENDA BR15957
- phospholipase D (EC 3.1.4.4) [Homo sapiens ENPP2, PLD1, PLD2; Mus musculus Enpp2, Pld1, Pld2; Saccharomyces cerevisiae S288C SPO14; Arabidopsis thaliana PLDALPHA1, PLDALPHA2, PLDALPHA3, PLDALPHA4, PLDBETA1, PLDBETA2, PLDDELTA, PLDGAMMA1, PLDGAMMA2, PLDGAMMA3, PLDZETA1, PLPZETA2]; sphingomyelin phosphodiesterase D (EC 3.1.4.41): a phosphatidylcholine + H2O = choline + a phosphatidate
   note: natural substrates
   ids: KEGG R01310; MetaCyc PHOSCHOL-RXN; SABIO-RK 1525; BRENDA BR15961
- phosphoinositide phospholipase C (EC 3.1.4.11) [Homo sapiens PLCB1, PLCB2, PLCB3, PLCB4, PLCD1, PLCD3, PLCD4, PLCE1, PLCG1, PLCG2, PLCH1, PLCH2; Mus musculus Plcb1, Plcb2, Plcb3, Plcd1, Plcd3, Plcd4, Plce1, Plcg1, Plcg2, Plch1, Plch2, Plcz1; Saccharomyces cerevisiae S288C PLC1; Arabidopsis thaliana PLC1, PLC2, PLC3, PLC4, PLC5, PLC6, PLC7, PLC8, PLC9]; phospholipase C (EC 3.1.4.3) [Homo sapiens SMPD1, PHOSPHO1, SGMS1, SGMS2; Mus musculus Smpd1, Phospho1, Sgms1, Sgms2; Arabidopsis thaliana NPC4, NPC5]: 1-phosphatidyl-1D-myo-inositol 4,5-bisphosphate + H2O = 1D-myo-inositol 1,4,5-trisphosphate + diacylglycerol
   note: natural substrates
   ids: KEGG R03435; MetaCyc 3.1.4.11-RXN; SABIO-RK 3231; BRENDA BR48403
- galactolipase (EC 3.1.1.26) [Homo sapiens PNLIPRP2; Mus musculus Pnliprp2; Arabidopsis thaliana DGL, PLIP1, PLIP2, PLIP3]; phospholipase A1 (EC 3.1.1.32) [Homo sapiens ABHD3, DDHD1, LIPC, LIPG, LPL, PLA2G15, PLAAT1, PLAAT2, PLAAT3, PLAAT4, PLAAT5; Mus musculus Abhd3, Ddhd1, Lipc, Lipg, Lpl, Pla2g15, Plaat1, Plaat3, Plaat5; Escherichia coli K-12 pldA; Arabidopsis thaliana LCAT3, DAD1, DGL, PLIP1, PLIP2, PLIP3]; phospholipase A2 (EC 3.1.1.4) [Homo sapiens ABHD3, PLA2G1B, PLA2G4A, PLA2G4B, PLA2G4C, PLA2G4D, PLA2G4E, PLA2G4F, PLA2G3, PLA2G5, PLA2G2A, PLA2G2D; Mus musculus Abhd3, Pla2g1b, Pla2g4a, Pla2g4b, Pla2g4c, Pla2g4d, Pla2g4e, Pla2g4f, Pla2g3, Pla2g5, Pla2g2a, Pla2g2c; Saccharomyces cerevisiae S288C LPL1; Escherichia coli K-12 pldA; Arabidopsis thaliana PLA2-ALPHA, PLA2-BETA, PLA2-GAMMA, PLA2-DELTA]; lysophospholipase (EC 3.1.1.5) [Homo sapiens LIPC, ASPG, PLA2G4A, PLA2G4B, PLA2G4C, PLA2G15, PLB1, PNPLA6, PNPLA7, PNPLA8, PLA2G6; Mus musculus Lipc, Aspg, Pla2g4a, Pla2g4b, Pla2g4c, Pla2g15, Plb1, Pnpla6, Pnpla7, Pnpla8, Pla2g6; Saccharomyces cerevisiae S288C NTE1, PLB1, PLB2, PLB3; Escherichia coli K-12 pldB, tesA]: phosphatidylcholine + H2O = 1-acylglycerophosphocholine + a carboxylate
   note: natural substrates
   ids: KEGG R01313,R01315; MetaCyc PHOSPHOLIPASE-A2-RXN; SABIO-RK 1527; BRENDA BR15900,BS369720
- phospholipase A1 (EC 3.1.1.32) [Homo sapiens ABHD3, DDHD1, LIPC, LIPG, LPL, PLA2G15, PLAAT1, PLAAT2, PLAAT3, PLAAT4, PLAAT5; Mus musculus Abhd3, Ddhd1, Lipc, Lipg, Lpl, Pla2g15, Plaat1, Plaat3, Plaat5; Escherichia coli K-12 pldA; Arabidopsis thaliana LCAT3, DAD1, DGL, PLIP1, PLIP2, PLIP3]: phosphatidylcholine + H2O = 2-acylglycerophosphocholine + a fatty acid anion
   note: natural substrates, generic
   ids: KEGG R01316; MetaCyc PHOSPHOLIPASE-A1-RXN; BRENDA BS401650
Gene names in square brackets are Swiss-Prot proteins with that EC number.